OptFlux repository model AraGEM: Caprolactam degradation
Organism: Arabidopsis thaliana
2 reactions and 7 genes.

1. IAA-amino acid hydrolase 1 (ILR1) (R06940_c), EC 3.5.1.-
   N-Cyclohexylformamide + H2O_c → Cyclohexylamine + Formate  (cytosol)
   Genes: ILR1 or ATCES1 or ILL1

2. enoyl-CoA hydratase/isomerase family protein (R06942_c), EC 4.2.1.17
   5-Carboxy-2-pentenoyl-CoA + H2O_c → (3S)-3-Hydroxyadipyl-CoA  (cytosol)
   Genes: MFP2 or ECHIA or AT4G16800 or AIM1

Genes: ILR1, ATCES1, ILL1, MFP2, ECHIA, AT4G16800, AIM1